Pathway: S-adenosyl-L-methionine biosynthesis
Organism: Methylobacterium sp. (strain 4-46)

Class: Amino-acid biosynthesis

Sub-pathway: S-adenosyl-L-methionine from L-methionine
Step 1 of 1: S-adenosylmethionine synthase, gene metK (M446_5288), UniProt B0UPH0, EC 2.5.1.6
  L-methionine + ATP + H2O = S-adenosyl-L-methionine + phosphate + diphosphate [RHEA:21080]
  Cofactors: Mg(2+), K(+)
  Location: Cytoplasm
  Function: Catalyzes the formation of S-adenosylmethionine (AdoMet) from methionine and ATP. The overall synthetic reaction is composed of two sequential steps, AdoMet formation and the subsequent tripolyphosphate hydrolysis which occurs prior to release of AdoMet from the enzyme.
  Evidence for the pathway: by sequence model
